EVI2B: pathway-derived functional interactions
Reactome functional interaction network. Organism: Homo sapiens.

- EVI2B is acted on by [expression control] EP300, JUND.